MNXR114712: reaction in the MetaNetX namespace

Reaction: 3-Hydroxy-5-iodo-2-methoxyorsellinate-[acp] (MNXM164232) = 5-Iodo-2-methoxyorsellinate-[acp] (MNXM164343)
Not balanced or not checked.
Compounds:
- 3-Hydroxy-5-iodo-2-methoxyorsellinate-[acp] (MNXM164232; keggC:C21346), C9H8IO4S*, charge 0, SMILES [*]SC(=O)C1=C(C)C(I)=C(O)C(O)=C1OC
- 5-Iodo-2-methoxyorsellinate-[acp] (MNXM164343; keggC:C21345), C9H8IO3S*, charge 0, SMILES [*]SC(=O)C1=C(C)C(I)=C(O)C=C1OC
EC numbers: 1.14.-.-

The same reaction in each source database:
- KEGG R11415: 5-Iodo-2-methoxyorsellinate-[acp] <=> 3-Hydroxy-5-iodo-2-methoxyorsellinate-[acp]
